Organism: Rippkaea orientalis (strain PCC 8801 / RF-1) (Cyanothece sp. (strain PCC 8801))

Member: Light-independent protochlorophyllide reductase subunit B, gene chlB (PCC8801_2892), UniProt B7JV38, EC 1.3.7.7
  chlorophyllide a + oxidized 2[4Fe-4S]-[ferredoxin] + 2 ADP + 2 phosphate = protochlorophyllide a + reduced 2[4Fe-4S]-[ferredoxin] + 2 ATP + 2 H2O [RHEA:28202]
  Cofactors: [4Fe-4S] cluster
  Function: Component of the dark-operative protochlorophyllide reductase (DPOR) that uses Mg-ATP and reduced ferredoxin to reduce ring D of protochlorophyllide (Pchlide) to form chlorophyllide a (Chlide). This reaction is light-independent. The NB-protein (ChlN-ChlB) is the catalytic component of the complex.
  Evidence for the pathway: by sequence model
Member: Light-independent protochlorophyllide reductase iron-sulfur ATP-binding protein, gene chlL (PCC8801_0791), UniProt B7JYK3, EC 1.3.7.7
  chlorophyllide a + oxidized 2[4Fe-4S]-[ferredoxin] + 2 ADP + 2 phosphate = protochlorophyllide a + reduced 2[4Fe-4S]-[ferredoxin] + 2 ATP + 2 H2O [RHEA:28202]
  Cofactors: [4Fe-4S] cluster
  Evidence for the pathway: by sequence model

Pathway: chlorophyll biosynthesis (light-independent) (porphyrin-containing compound metabolism) in Rippkaea orientalis (strain PCC 8801 / RF-1) (Cyanothece sp. (strain PCC 8801)).
